Reaction: 1,2-Diacyl-sn-glycerol(16:1(9Z)/20:5(5Z,8Z,11Z,14Z,17Z)) + Phosphatidylethanolamine(18:0/18:2(9Z,12Z)) = Triacylglycerol (16:1(9Z)/20:5(5Z,8Z,11Z,14Z,17Z)/18:2(9Z,12Z)) + 1-octadecanoyl-sn-glycero-3-phosphoethanolamine
Not balanced or not checked.
Compounds:
- 1,2-Diacyl-sn-glycerol(16:1(9Z)/20:5(5Z,8Z,11Z,14Z,17Z)) (MNXM1091529; biggM:12dgr1619Z205n3)
- Phosphatidylethanolamine(18:0/18:2(9Z,12Z)) (MNXM1093869; biggM:pe180182n6)
- Triacylglycerol (16:1(9Z)/20:5(5Z,8Z,11Z,14Z,17Z)/18:2(9Z,12Z)) (MNXM1094207; biggM:tag1619Z205n3182n6)
- 1-octadecanoyl-sn-glycero-3-phosphoethanolamine (MNXM722840; chebi:75036), C23H48NO7P, charge 0, SMILES CCCCCCCCCCCCCCCCCC(=O)OC[C@@H](O)COP(=O)([O-])OCC[NH3+]

The same reaction in each source database:
- BiGG: 1-Acyl-sn-glycero-3-phosphoethanolamine (n-C18:0) + Triacylglycerol (16:1(9Z)/20:5(5Z,8Z,11Z,14Z,17Z)/18:2(9Z,12Z)) = 1,2-Diacyl-sn-glycerol(16:1(9Z)/20:5(5Z,8Z,11Z,14Z,17Z)) + Phosphatidylethanolamine(18:0/18:2(9Z,12Z))

Names: Phospholipid: diacylglycerol acyltransferase (16:1(9Z)/20:5(5Z,8Z,11Z,14Z,17Z)/18:2(9Z,12Z))

Source identifiers: BiGG PLDAGAT_HDE_EPA_LNA_PE_12_c
MetaNetX MNXR161318
